Hyls1 (MGI:MGI:1924082)
Organism: Mus musculus
Type: Gene Ontology causal activity model

Annotated activities:
- Hyls1 has no recorded molecular function [GO_REF:0000015]
Other statements:
- Hyls1 (located in cytoplasm) [PMID 15843405]
- Hyls1 (located in nucleus) [PMID 15843405]